MNXR137391: Acyl-[acyl-carrier-protein] transporter, mitochondrial

Reaction: Hexanoyl-ACP [side 1] = Hexanoyl-ACP [side 2]
Mass and charge balanced. Transport between compartments.
Compounds:
- Hexanoyl-ACP (MNXM728621; seedM:cpd11472)

The same reaction in each source database:
- ModelSEED rxn13154 (Acyl-[acyl-carrier-protein] transporter, mitochondrial; Acyl-[acyl-carrier-protein] transporter; UAcyl_3_1): Hexanoyl-ACP [inside] = Hexanoyl-ACP [outside]
